2,4,5,2',4',5'-hexachlorobiphenyl (part 11 of 20)
Mus musculus, Comparative Toxicogenomics Database, MeSH C014024

- [2,4,4'-trichlorobiphenyl co-treated with 2,5,2',5'-tetrachlorobiphenyl co-treated with 2,4,5,2',5'-pentachlorobiphenyl co-treated with 2,2',3',4,4',5-hexachlorobiphenyl co-treated with 2,4,5,2',4',5'-hexachlorobiphenyl co-treated with PCB 180] results in increased expression of MAB21L1 mRNA (PMID 25510870)
- [2,4,4'-trichlorobiphenyl co-treated with 2,5,2',5'-tetrachlorobiphenyl co-treated with 2,4,5,2',5'-pentachlorobiphenyl co-treated with 2,2',3',4,4',5-hexachlorobiphenyl co-treated with 2,4,5,2',4',5'-hexachlorobiphenyl co-treated with PCB 180] results in increased expression of MAB21L2 mRNA (PMID 25510870)
- [2,4,4'-trichlorobiphenyl co-treated with 2,5,2',5'-tetrachlorobiphenyl co-treated with 2,4,5,2',5'-pentachlorobiphenyl co-treated with 2,2',3',4,4',5-hexachlorobiphenyl co-treated with 2,4,5,2',4',5'-hexachlorobiphenyl co-treated with PCB 180] results in decreased expression of MACROD1 mRNA (PMID 25510870)
- [2,4,4'-trichlorobiphenyl co-treated with 2,5,2',5'-tetrachlorobiphenyl co-treated with 2,4,5,2',5'-pentachlorobiphenyl co-treated with 2,2',3',4,4',5-hexachlorobiphenyl co-treated with 2,4,5,2',4',5'-hexachlorobiphenyl co-treated with PCB 180] results in decreased expression of MACROD2 mRNA (PMID 25510870)
- [2,4,4'-trichlorobiphenyl co-treated with 2,5,2',5'-tetrachlorobiphenyl co-treated with 2,4,5,2',5'-pentachlorobiphenyl co-treated with 2,2',3',4,4',5-hexachlorobiphenyl co-treated with 2,4,5,2',4',5'-hexachlorobiphenyl co-treated with PCB 180] results in increased expression of MAD2L1 mRNA (PMID 25510870)
- [2,4,4'-trichlorobiphenyl co-treated with 2,5,2',5'-tetrachlorobiphenyl co-treated with 2,4,5,2',5'-pentachlorobiphenyl co-treated with 2,2',3',4,4',5-hexachlorobiphenyl co-treated with 2,4,5,2',4',5'-hexachlorobiphenyl co-treated with PCB 180] results in increased expression of MAGEB16 mRNA (PMID 25510870)
- [2,4,4'-trichlorobiphenyl co-treated with 2,5,2',5'-tetrachlorobiphenyl co-treated with 2,4,5,2',5'-pentachlorobiphenyl co-treated with 2,2',3',4,4',5-hexachlorobiphenyl co-treated with 2,4,5,2',4',5'-hexachlorobiphenyl co-treated with PCB 180] results in increased expression of MAGI1 mRNA (PMID 25510870)
- [2,4,4'-trichlorobiphenyl co-treated with 2,5,2',5'-tetrachlorobiphenyl co-treated with 2,4,5,2',5'-pentachlorobiphenyl co-treated with 2,2',3',4,4',5-hexachlorobiphenyl co-treated with 2,4,5,2',4',5'-hexachlorobiphenyl co-treated with PCB 180] results in increased expression of MAGIX mRNA (PMID 25510870)
- [2,4,4'-trichlorobiphenyl co-treated with 2,5,2',5'-tetrachlorobiphenyl co-treated with 2,4,5,2',5'-pentachlorobiphenyl co-treated with 2,2',3',4,4',5-hexachlorobiphenyl co-treated with 2,4,5,2',4',5'-hexachlorobiphenyl co-treated with PCB 180] results in decreased expression of MAL2 mRNA (PMID 25510870)
- [2,4,4'-trichlorobiphenyl co-treated with 2,5,2',5'-tetrachlorobiphenyl co-treated with 2,4,5,2',5'-pentachlorobiphenyl co-treated with 2,2',3',4,4',5-hexachlorobiphenyl co-treated with 2,4,5,2',4',5'-hexachlorobiphenyl co-treated with PCB 180] results in increased expression of MAMSTR mRNA (PMID 25510870)
- [2,4,4'-trichlorobiphenyl co-treated with 2,5,2',5'-tetrachlorobiphenyl co-treated with 2,4,5,2',5'-pentachlorobiphenyl co-treated with 2,2',3',4,4',5-hexachlorobiphenyl co-treated with 2,4,5,2',4',5'-hexachlorobiphenyl co-treated with PCB 180] results in decreased expression of MAN1A mRNA (PMID 25510870)
- [2,4,4'-trichlorobiphenyl co-treated with 2,5,2',5'-tetrachlorobiphenyl co-treated with 2,4,5,2',5'-pentachlorobiphenyl co-treated with 2,2',3',4,4',5-hexachlorobiphenyl co-treated with 2,4,5,2',4',5'-hexachlorobiphenyl co-treated with PCB 180] results in increased expression of MANBAL mRNA (PMID 25510870)
- [2,4,4'-trichlorobiphenyl co-treated with 2,5,2',5'-tetrachlorobiphenyl co-treated with 2,4,5,2',5'-pentachlorobiphenyl co-treated with 2,2',3',4,4',5-hexachlorobiphenyl co-treated with 2,4,5,2',4',5'-hexachlorobiphenyl co-treated with PCB 180] results in increased expression of MAP1B mRNA (PMID 25510870)
- 2,4,5,2',4',5'-hexachlorobiphenyl promotes the reaction [Tretinoin results in increased expression of MAP2 protein] (PMID 34627992)
- [2,4,4'-trichlorobiphenyl co-treated with 2,5,2',5'-tetrachlorobiphenyl co-treated with 2,4,5,2',5'-pentachlorobiphenyl co-treated with 2,2',3',4,4',5-hexachlorobiphenyl co-treated with 2,4,5,2',4',5'-hexachlorobiphenyl co-treated with PCB 180] results in increased expression of MAP3K1 mRNA (PMID 25510870)
- [2,4,4'-trichlorobiphenyl co-treated with 2,5,2',5'-tetrachlorobiphenyl co-treated with 2,4,5,2',5'-pentachlorobiphenyl co-treated with 2,2',3',4,4',5-hexachlorobiphenyl co-treated with 2,4,5,2',4',5'-hexachlorobiphenyl co-treated with PCB 180] results in increased expression of MAP6 mRNA (PMID 25510870)
- [2,4,4'-trichlorobiphenyl co-treated with 2,5,2',5'-tetrachlorobiphenyl co-treated with 2,4,5,2',5'-pentachlorobiphenyl co-treated with 2,2',3',4,4',5-hexachlorobiphenyl co-treated with 2,4,5,2',4',5'-hexachlorobiphenyl co-treated with PCB 180] results in decreased expression of MAP7 mRNA (PMID 25510870)
- [2,4,4'-trichlorobiphenyl co-treated with 2,5,2',5'-tetrachlorobiphenyl co-treated with 2,4,5,2',5'-pentachlorobiphenyl co-treated with 2,2',3',4,4',5-hexachlorobiphenyl co-treated with 2,4,5,2',4',5'-hexachlorobiphenyl co-treated with PCB 180] results in decreased expression of MAP7D2 mRNA (PMID 25510870)
- [2,4,4'-trichlorobiphenyl co-treated with 2,5,2',5'-tetrachlorobiphenyl co-treated with 2,4,5,2',5'-pentachlorobiphenyl co-treated with 2,2',3',4,4',5-hexachlorobiphenyl co-treated with 2,4,5,2',4',5'-hexachlorobiphenyl co-treated with PCB 180] results in increased expression of MAP7D3 mRNA (PMID 25510870)
- [2,4,4'-trichlorobiphenyl co-treated with 2,5,2',5'-tetrachlorobiphenyl co-treated with 2,4,5,2',5'-pentachlorobiphenyl co-treated with 2,2',3',4,4',5-hexachlorobiphenyl co-treated with 2,4,5,2',4',5'-hexachlorobiphenyl co-treated with PCB 180] results in increased expression of MARCHF5 mRNA (PMID 25510870)
- 2,4,5,2',4',5'-hexachlorobiphenyl affects the reaction [NR1I2 protein affects the expression of MARCO mRNA] (PMID 32352317)
- [2,4,4'-trichlorobiphenyl co-treated with 2,5,2',5'-tetrachlorobiphenyl co-treated with 2,4,5,2',5'-pentachlorobiphenyl co-treated with 2,2',3',4,4',5-hexachlorobiphenyl co-treated with 2,4,5,2',4',5'-hexachlorobiphenyl co-treated with PCB 180] results in decreased expression of MAS1 mRNA (PMID 25510870)
- [2,4,4'-trichlorobiphenyl co-treated with 2,5,2',5'-tetrachlorobiphenyl co-treated with 2,4,5,2',5'-pentachlorobiphenyl co-treated with 2,2',3',4,4',5-hexachlorobiphenyl co-treated with 2,4,5,2',4',5'-hexachlorobiphenyl co-treated with PCB 180] results in increased expression of MASP2 mRNA (PMID 25510870)
- [2,4,4'-trichlorobiphenyl co-treated with 2,5,2',5'-tetrachlorobiphenyl co-treated with 2,4,5,2',5'-pentachlorobiphenyl co-treated with 2,2',3',4,4',5-hexachlorobiphenyl co-treated with 2,4,5,2',4',5'-hexachlorobiphenyl co-treated with PCB 180] results in increased expression of MBNL3 mRNA (PMID 25510870)
- [2,4,4'-trichlorobiphenyl co-treated with 2,5,2',5'-tetrachlorobiphenyl co-treated with 2,4,5,2',5'-pentachlorobiphenyl co-treated with 2,2',3',4,4',5-hexachlorobiphenyl co-treated with 2,4,5,2',4',5'-hexachlorobiphenyl co-treated with PCB 180] results in increased expression of MBOAT4 mRNA (PMID 25510870)
- [2,4,4'-trichlorobiphenyl co-treated with 2,5,2',5'-tetrachlorobiphenyl co-treated with 2,4,5,2',5'-pentachlorobiphenyl co-treated with 2,2',3',4,4',5-hexachlorobiphenyl co-treated with 2,4,5,2',4',5'-hexachlorobiphenyl co-treated with PCB 180] results in increased expression of MBTD1 mRNA (PMID 25510870)
- [2,4,4'-trichlorobiphenyl co-treated with 2,5,2',5'-tetrachlorobiphenyl co-treated with 2,4,5,2',5'-pentachlorobiphenyl co-treated with 2,2',3',4,4',5-hexachlorobiphenyl co-treated with 2,4,5,2',4',5'-hexachlorobiphenyl co-treated with PCB 180] results in decreased expression of MCF2L mRNA (PMID 25510870)
- [2,4,4'-trichlorobiphenyl co-treated with 2,5,2',5'-tetrachlorobiphenyl co-treated with 2,4,5,2',5'-pentachlorobiphenyl co-treated with 2,2',3',4,4',5-hexachlorobiphenyl co-treated with 2,4,5,2',4',5'-hexachlorobiphenyl co-treated with PCB 180] results in increased expression of MCM10 mRNA (PMID 25510870)
- [2,4,4'-trichlorobiphenyl co-treated with 2,5,2',5'-tetrachlorobiphenyl co-treated with 2,4,5,2',5'-pentachlorobiphenyl co-treated with 2,2',3',4,4',5-hexachlorobiphenyl co-treated with 2,4,5,2',4',5'-hexachlorobiphenyl co-treated with PCB 180] results in increased expression of MCM2 mRNA (PMID 25510870)
- [2,4,4'-trichlorobiphenyl co-treated with 2,5,2',5'-tetrachlorobiphenyl co-treated with 2,4,5,2',5'-pentachlorobiphenyl co-treated with 2,2',3',4,4',5-hexachlorobiphenyl co-treated with 2,4,5,2',4',5'-hexachlorobiphenyl co-treated with PCB 180] results in increased expression of MCM3 mRNA (PMID 25510870)
- [2,4,4'-trichlorobiphenyl co-treated with 2,5,2',5'-tetrachlorobiphenyl co-treated with 2,4,5,2',5'-pentachlorobiphenyl co-treated with 2,2',3',4,4',5-hexachlorobiphenyl co-treated with 2,4,5,2',4',5'-hexachlorobiphenyl co-treated with PCB 180] results in increased expression of MCM4 mRNA (PMID 25510870)
- [2,4,4'-trichlorobiphenyl co-treated with 2,5,2',5'-tetrachlorobiphenyl co-treated with 2,4,5,2',5'-pentachlorobiphenyl co-treated with 2,2',3',4,4',5-hexachlorobiphenyl co-treated with 2,4,5,2',4',5'-hexachlorobiphenyl co-treated with PCB 180] results in increased expression of MCM5 mRNA (PMID 25510870)
- [2,4,4'-trichlorobiphenyl co-treated with 2,5,2',5'-tetrachlorobiphenyl co-treated with 2,4,5,2',5'-pentachlorobiphenyl co-treated with 2,2',3',4,4',5-hexachlorobiphenyl co-treated with 2,4,5,2',4',5'-hexachlorobiphenyl co-treated with PCB 180] results in increased expression of MCM6 mRNA (PMID 25510870)
- [2,4,4'-trichlorobiphenyl co-treated with 2,5,2',5'-tetrachlorobiphenyl co-treated with 2,4,5,2',5'-pentachlorobiphenyl co-treated with 2,2',3',4,4',5-hexachlorobiphenyl co-treated with 2,4,5,2',4',5'-hexachlorobiphenyl co-treated with PCB 180] results in decreased expression of MCPT4 mRNA (PMID 25510870)
- [2,4,4'-trichlorobiphenyl co-treated with 2,5,2',5'-tetrachlorobiphenyl co-treated with 2,4,5,2',5'-pentachlorobiphenyl co-treated with 2,2',3',4,4',5-hexachlorobiphenyl co-treated with 2,4,5,2',4',5'-hexachlorobiphenyl co-treated with PCB 180] results in increased expression of MCPT8 mRNA (PMID 25510870)
- [2,4,4'-trichlorobiphenyl co-treated with 2,5,2',5'-tetrachlorobiphenyl co-treated with 2,4,5,2',5'-pentachlorobiphenyl co-treated with 2,2',3',4,4',5-hexachlorobiphenyl co-treated with 2,4,5,2',4',5'-hexachlorobiphenyl co-treated with PCB 180] results in decreased expression of MCPT-PS1 mRNA (PMID 25510870)
- [2,4,4'-trichlorobiphenyl co-treated with 2,5,2',5'-tetrachlorobiphenyl co-treated with 2,4,5,2',5'-pentachlorobiphenyl co-treated with 2,2',3',4,4',5-hexachlorobiphenyl co-treated with 2,4,5,2',4',5'-hexachlorobiphenyl co-treated with PCB 180] results in decreased expression of MCTP1 mRNA (PMID 25510870)
- [2,4,4'-trichlorobiphenyl co-treated with 2,5,2',5'-tetrachlorobiphenyl co-treated with 2,4,5,2',5'-pentachlorobiphenyl co-treated with 2,2',3',4,4',5-hexachlorobiphenyl co-treated with 2,4,5,2',4',5'-hexachlorobiphenyl co-treated with PCB 180] results in decreased expression of MCU mRNA (PMID 25510870)
- [2,4,4'-trichlorobiphenyl co-treated with 2,5,2',5'-tetrachlorobiphenyl co-treated with 2,4,5,2',5'-pentachlorobiphenyl co-treated with 2,2',3',4,4',5-hexachlorobiphenyl co-treated with 2,4,5,2',4',5'-hexachlorobiphenyl co-treated with PCB 180] results in increased expression of MDGA1 mRNA (PMID 25510870)
- [2,4,4'-trichlorobiphenyl co-treated with 2,5,2',5'-tetrachlorobiphenyl co-treated with 2,4,5,2',5'-pentachlorobiphenyl co-treated with 2,2',3',4,4',5-hexachlorobiphenyl co-treated with 2,4,5,2',4',5'-hexachlorobiphenyl co-treated with PCB 180] results in decreased expression of ME3 mRNA (PMID 25510870)
- [2,4,4'-trichlorobiphenyl co-treated with 2,5,2',5'-tetrachlorobiphenyl co-treated with 2,4,5,2',5'-pentachlorobiphenyl co-treated with 2,2',3',4,4',5-hexachlorobiphenyl co-treated with 2,4,5,2',4',5'-hexachlorobiphenyl co-treated with PCB 180] results in increased expression of MELK mRNA (PMID 25510870)
- [2,4,4'-trichlorobiphenyl co-treated with 2,5,2',5'-tetrachlorobiphenyl co-treated with 2,4,5,2',5'-pentachlorobiphenyl co-treated with 2,2',3',4,4',5-hexachlorobiphenyl co-treated with 2,4,5,2',4',5'-hexachlorobiphenyl co-treated with PCB 180] results in increased expression of MEOX2 mRNA (PMID 25510870)
- [2,4,4'-trichlorobiphenyl co-treated with 2,5,2',5'-tetrachlorobiphenyl co-treated with 2,4,5,2',5'-pentachlorobiphenyl co-treated with 2,2',3',4,4',5-hexachlorobiphenyl co-treated with 2,4,5,2',4',5'-hexachlorobiphenyl co-treated with PCB 180] results in decreased expression of METRN mRNA (PMID 25510870)
- [2,4,4'-trichlorobiphenyl co-treated with 2,5,2',5'-tetrachlorobiphenyl co-treated with 2,4,5,2',5'-pentachlorobiphenyl co-treated with 2,2',3',4,4',5-hexachlorobiphenyl co-treated with 2,4,5,2',4',5'-hexachlorobiphenyl co-treated with PCB 180] results in increased expression of MEX3A mRNA (PMID 25510870)
- [2,4,4'-trichlorobiphenyl co-treated with 2,5,2',5'-tetrachlorobiphenyl co-treated with 2,4,5,2',5'-pentachlorobiphenyl co-treated with 2,2',3',4,4',5-hexachlorobiphenyl co-treated with 2,4,5,2',4',5'-hexachlorobiphenyl co-treated with PCB 180] results in increased expression of MEX3B mRNA (PMID 25510870)
- [2,4,4'-trichlorobiphenyl co-treated with 2,5,2',5'-tetrachlorobiphenyl co-treated with 2,4,5,2',5'-pentachlorobiphenyl co-treated with 2,2',3',4,4',5-hexachlorobiphenyl co-treated with 2,4,5,2',4',5'-hexachlorobiphenyl co-treated with PCB 180] results in decreased expression of MFAP3L mRNA (PMID 25510870)
- [2,4,4'-trichlorobiphenyl co-treated with 2,5,2',5'-tetrachlorobiphenyl co-treated with 2,4,5,2',5'-pentachlorobiphenyl co-treated with 2,2',3',4,4',5-hexachlorobiphenyl co-treated with 2,4,5,2',4',5'-hexachlorobiphenyl co-treated with PCB 180] results in increased expression of MFAP4 mRNA (PMID 25510870)
- [Tetrachlorodibenzodioxin co-treated with 2,4,5,2',4',5'-hexachlorobiphenyl co-treated with Diethylhexyl Phthalate co-treated with bisphenol A] results in increased expression of MFSD2A mRNA (PMID 28433925)
- [2,4,4'-trichlorobiphenyl co-treated with 2,5,2',5'-tetrachlorobiphenyl co-treated with 2,4,5,2',5'-pentachlorobiphenyl co-treated with 2,2',3',4,4',5-hexachlorobiphenyl co-treated with 2,4,5,2',4',5'-hexachlorobiphenyl co-treated with PCB 180] results in decreased expression of MFSD4A mRNA (PMID 25510870)
- [2,4,4'-trichlorobiphenyl co-treated with 2,5,2',5'-tetrachlorobiphenyl co-treated with 2,4,5,2',5'-pentachlorobiphenyl co-treated with 2,2',3',4,4',5-hexachlorobiphenyl co-treated with 2,4,5,2',4',5'-hexachlorobiphenyl co-treated with PCB 180] results in decreased expression of MGAT4E mRNA (PMID 25510870)
- [2,4,4'-trichlorobiphenyl co-treated with 2,5,2',5'-tetrachlorobiphenyl co-treated with 2,4,5,2',5'-pentachlorobiphenyl co-treated with 2,2',3',4,4',5-hexachlorobiphenyl co-treated with 2,4,5,2',4',5'-hexachlorobiphenyl co-treated with PCB 180] results in decreased expression of MGAT5 mRNA (PMID 25510870)
- [Tetrachlorodibenzodioxin co-treated with 2,4,5,2',4',5'-hexachlorobiphenyl co-treated with Diethylhexyl Phthalate co-treated with bisphenol A] results in increased expression of MGLL mRNA (PMID 28433925)
- [2,4,4'-trichlorobiphenyl co-treated with 2,5,2',5'-tetrachlorobiphenyl co-treated with 2,4,5,2',5'-pentachlorobiphenyl co-treated with 2,2',3',4,4',5-hexachlorobiphenyl co-treated with 2,4,5,2',4',5'-hexachlorobiphenyl co-treated with PCB 180] results in decreased expression of MGST3 mRNA (PMID 25510870)
- [NR1I2 protein affects the susceptibility to 2,4,5,2',4',5'-hexachlorobiphenyl] which affects the expression of MGST3 mRNA (PMID 32352317)
- [2,4,4'-trichlorobiphenyl co-treated with 2,5,2',5'-tetrachlorobiphenyl co-treated with 2,4,5,2',5'-pentachlorobiphenyl co-treated with 2,2',3',4,4',5-hexachlorobiphenyl co-treated with 2,4,5,2',4',5'-hexachlorobiphenyl co-treated with PCB 180] results in increased expression of MHRT mRNA (PMID 25510870)
- [Tetrachlorodibenzodioxin co-treated with 2,4,5,2',4',5'-hexachlorobiphenyl co-treated with Diethylhexyl Phthalate co-treated with bisphenol A] results in increased expression of MIA2 mRNA (PMID 28433925)
- [2,4,4'-trichlorobiphenyl co-treated with 2,5,2',5'-tetrachlorobiphenyl co-treated with 2,4,5,2',5'-pentachlorobiphenyl co-treated with 2,2',3',4,4',5-hexachlorobiphenyl co-treated with 2,4,5,2',4',5'-hexachlorobiphenyl co-treated with PCB 180] results in decreased expression of MICAL2 mRNA (PMID 25510870)
- [2,4,4'-trichlorobiphenyl co-treated with 2,5,2',5'-tetrachlorobiphenyl co-treated with 2,4,5,2',5'-pentachlorobiphenyl co-treated with 2,2',3',4,4',5-hexachlorobiphenyl co-treated with 2,4,5,2',4',5'-hexachlorobiphenyl co-treated with PCB 180] results in increased expression of MIR17HG mRNA (PMID 25510870)
- [2,4,4'-trichlorobiphenyl co-treated with 2,5,2',5'-tetrachlorobiphenyl co-treated with 2,4,5,2',5'-pentachlorobiphenyl co-treated with 2,2',3',4,4',5-hexachlorobiphenyl co-treated with 2,4,5,2',4',5'-hexachlorobiphenyl co-treated with PCB 180] results in increased expression of MIRG mRNA (PMID 25510870)
- [2,4,4'-trichlorobiphenyl co-treated with 2,5,2',5'-tetrachlorobiphenyl co-treated with 2,4,5,2',5'-pentachlorobiphenyl co-treated with 2,2',3',4,4',5-hexachlorobiphenyl co-treated with 2,4,5,2',4',5'-hexachlorobiphenyl co-treated with PCB 180] results in increased expression of MIS18A mRNA (PMID 25510870)
- [2,4,4'-trichlorobiphenyl co-treated with 2,5,2',5'-tetrachlorobiphenyl co-treated with 2,4,5,2',5'-pentachlorobiphenyl co-treated with 2,2',3',4,4',5-hexachlorobiphenyl co-treated with 2,4,5,2',4',5'-hexachlorobiphenyl co-treated with PCB 180] results in increased expression of MKI67 mRNA (PMID 25510870)
- [2,4,4'-trichlorobiphenyl co-treated with 2,5,2',5'-tetrachlorobiphenyl co-treated with 2,4,5,2',5'-pentachlorobiphenyl co-treated with 2,2',3',4,4',5-hexachlorobiphenyl co-treated with 2,4,5,2',4',5'-hexachlorobiphenyl co-treated with PCB 180] results in decreased expression of MLIP mRNA (PMID 25510870)
- [2,4,4'-trichlorobiphenyl co-treated with 2,5,2',5'-tetrachlorobiphenyl co-treated with 2,4,5,2',5'-pentachlorobiphenyl co-treated with 2,2',3',4,4',5-hexachlorobiphenyl co-treated with 2,4,5,2',4',5'-hexachlorobiphenyl co-treated with PCB 180] results in increased expression of MLXIP mRNA (PMID 25510870)
- [2,4,4'-trichlorobiphenyl co-treated with 2,5,2',5'-tetrachlorobiphenyl co-treated with 2,4,5,2',5'-pentachlorobiphenyl co-treated with 2,2',3',4,4',5-hexachlorobiphenyl co-treated with 2,4,5,2',4',5'-hexachlorobiphenyl co-treated with PCB 180] results in decreased expression of MMAB mRNA (PMID 25510870)
- [2,4,4'-trichlorobiphenyl co-treated with 2,5,2',5'-tetrachlorobiphenyl co-treated with 2,4,5,2',5'-pentachlorobiphenyl co-treated with 2,2',3',4,4',5-hexachlorobiphenyl co-treated with 2,4,5,2',4',5'-hexachlorobiphenyl co-treated with PCB 180] results in decreased expression of MMP27 mRNA (PMID 25510870)
- [2,4,4'-trichlorobiphenyl co-treated with 2,5,2',5'-tetrachlorobiphenyl co-treated with 2,4,5,2',5'-pentachlorobiphenyl co-treated with 2,2',3',4,4',5-hexachlorobiphenyl co-treated with 2,4,5,2',4',5'-hexachlorobiphenyl co-treated with PCB 180] results in increased expression of MMP28 mRNA (PMID 25510870)
- [2,4,4'-trichlorobiphenyl co-treated with 2,5,2',5'-tetrachlorobiphenyl co-treated with 2,4,5,2',5'-pentachlorobiphenyl co-treated with 2,2',3',4,4',5-hexachlorobiphenyl co-treated with 2,4,5,2',4',5'-hexachlorobiphenyl co-treated with PCB 180] results in decreased expression of MOBP mRNA (PMID 25510870)
- [2,4,4'-trichlorobiphenyl co-treated with 2,5,2',5'-tetrachlorobiphenyl co-treated with 2,4,5,2',5'-pentachlorobiphenyl co-treated with 2,2',3',4,4',5-hexachlorobiphenyl co-treated with 2,4,5,2',4',5'-hexachlorobiphenyl co-treated with PCB 180] results in decreased expression of MOGAT1 mRNA (PMID 25510870)
- 2,4,5,2',4',5'-hexachlorobiphenyl affects the reaction [NR1I2 protein affects the expression of MPO mRNA] (PMID 32352317)
- [2,4,4'-trichlorobiphenyl co-treated with 2,5,2',5'-tetrachlorobiphenyl co-treated with 2,4,5,2',5'-pentachlorobiphenyl co-treated with 2,2',3',4,4',5-hexachlorobiphenyl co-treated with 2,4,5,2',4',5'-hexachlorobiphenyl co-treated with PCB 180] results in decreased expression of MPTX1 mRNA (PMID 25510870)
- [2,4,4'-trichlorobiphenyl co-treated with 2,5,2',5'-tetrachlorobiphenyl co-treated with 2,4,5,2',5'-pentachlorobiphenyl co-treated with 2,2',3',4,4',5-hexachlorobiphenyl co-treated with 2,4,5,2',4',5'-hexachlorobiphenyl co-treated with PCB 180] results in decreased expression of MRAP2 mRNA (PMID 25510870)
- [2,4,4'-trichlorobiphenyl co-treated with 2,5,2',5'-tetrachlorobiphenyl co-treated with 2,4,5,2',5'-pentachlorobiphenyl co-treated with 2,2',3',4,4',5-hexachlorobiphenyl co-treated with 2,4,5,2',4',5'-hexachlorobiphenyl co-treated with PCB 180] results in increased expression of MRGPRA4 mRNA (PMID 25510870)
- [2,4,4'-trichlorobiphenyl co-treated with 2,5,2',5'-tetrachlorobiphenyl co-treated with 2,4,5,2',5'-pentachlorobiphenyl co-treated with 2,2',3',4,4',5-hexachlorobiphenyl co-treated with 2,4,5,2',4',5'-hexachlorobiphenyl co-treated with PCB 180] results in decreased expression of MRGPRB1 mRNA (PMID 25510870)
- [2,4,4'-trichlorobiphenyl co-treated with 2,5,2',5'-tetrachlorobiphenyl co-treated with 2,4,5,2',5'-pentachlorobiphenyl co-treated with 2,2',3',4,4',5-hexachlorobiphenyl co-treated with 2,4,5,2',4',5'-hexachlorobiphenyl co-treated with PCB 180] results in increased expression of MRGPRX2 mRNA (PMID 25510870)
- [2,4,4'-trichlorobiphenyl co-treated with 2,5,2',5'-tetrachlorobiphenyl co-treated with 2,4,5,2',5'-pentachlorobiphenyl co-treated with 2,2',3',4,4',5-hexachlorobiphenyl co-treated with 2,4,5,2',4',5'-hexachlorobiphenyl co-treated with PCB 180] results in decreased expression of MROH7 mRNA (PMID 25510870)
- [2,4,4'-trichlorobiphenyl co-treated with 2,5,2',5'-tetrachlorobiphenyl co-treated with 2,4,5,2',5'-pentachlorobiphenyl co-treated with 2,2',3',4,4',5-hexachlorobiphenyl co-treated with 2,4,5,2',4',5'-hexachlorobiphenyl co-treated with PCB 180] results in decreased expression of MS4A13 mRNA (PMID 25510870)
- [2,4,4'-trichlorobiphenyl co-treated with 2,5,2',5'-tetrachlorobiphenyl co-treated with 2,4,5,2',5'-pentachlorobiphenyl co-treated with 2,2',3',4,4',5-hexachlorobiphenyl co-treated with 2,4,5,2',4',5'-hexachlorobiphenyl co-treated with PCB 180] results in decreased expression of MSH4 mRNA (PMID 25510870)
- [2,4,4'-trichlorobiphenyl co-treated with 2,5,2',5'-tetrachlorobiphenyl co-treated with 2,4,5,2',5'-pentachlorobiphenyl co-treated with 2,2',3',4,4',5-hexachlorobiphenyl co-treated with 2,4,5,2',4',5'-hexachlorobiphenyl co-treated with PCB 180] results in increased expression of MSH6 mRNA (PMID 25510870)
- [2,4,4'-trichlorobiphenyl co-treated with 2,5,2',5'-tetrachlorobiphenyl co-treated with 2,4,5,2',5'-pentachlorobiphenyl co-treated with 2,2',3',4,4',5-hexachlorobiphenyl co-treated with 2,4,5,2',4',5'-hexachlorobiphenyl co-treated with PCB 180] results in increased expression of MSR1 mRNA (PMID 25510870)
- [2,4,4'-trichlorobiphenyl co-treated with 2,5,2',5'-tetrachlorobiphenyl co-treated with 2,4,5,2',5'-pentachlorobiphenyl co-treated with 2,2',3',4,4',5-hexachlorobiphenyl co-treated with 2,4,5,2',4',5'-hexachlorobiphenyl co-treated with PCB 180] results in increased expression of MSS51 mRNA (PMID 25510870)
- [2,4,4'-trichlorobiphenyl co-treated with 2,5,2',5'-tetrachlorobiphenyl co-treated with 2,4,5,2',5'-pentachlorobiphenyl co-treated with 2,2',3',4,4',5-hexachlorobiphenyl co-treated with 2,4,5,2',4',5'-hexachlorobiphenyl co-treated with PCB 180] results in decreased expression of MTAG2 mRNA (PMID 25510870)
- [2,4,4'-trichlorobiphenyl co-treated with 2,5,2',5'-tetrachlorobiphenyl co-treated with 2,4,5,2',5'-pentachlorobiphenyl co-treated with 2,2',3',4,4',5-hexachlorobiphenyl co-treated with 2,4,5,2',4',5'-hexachlorobiphenyl co-treated with PCB 180] results in increased expression of MTHFR mRNA (PMID 25510870)
- [2,4,4'-trichlorobiphenyl co-treated with 2,5,2',5'-tetrachlorobiphenyl co-treated with 2,4,5,2',5'-pentachlorobiphenyl co-treated with 2,2',3',4,4',5-hexachlorobiphenyl co-treated with 2,4,5,2',4',5'-hexachlorobiphenyl co-treated with PCB 180] results in decreased expression of MTM1 mRNA (PMID 25510870)
- [2,4,4'-trichlorobiphenyl co-treated with 2,5,2',5'-tetrachlorobiphenyl co-treated with 2,4,5,2',5'-pentachlorobiphenyl co-treated with 2,2',3',4,4',5-hexachlorobiphenyl co-treated with 2,4,5,2',4',5'-hexachlorobiphenyl co-treated with PCB 180] results in increased expression of MTMR14 mRNA (PMID 25510870)
- [Dietary Sucrose co-treated with Dietary Fats co-treated with bisphenol A co-treated with Diethylhexyl Phthalate co-treated with Tetrachlorodibenzodioxin co-treated with 2,4,5,2',4',5'-hexachlorobiphenyl] results in increased expression of MTTP mRNA (PMID 30722647)
- [2,4,4'-trichlorobiphenyl co-treated with 2,5,2',5'-tetrachlorobiphenyl co-treated with 2,4,5,2',5'-pentachlorobiphenyl co-treated with 2,2',3',4,4',5-hexachlorobiphenyl co-treated with 2,4,5,2',4',5'-hexachlorobiphenyl co-treated with PCB 180] results in decreased expression of MUP6 mRNA (PMID 25510870)
- [Tetrachlorodibenzodioxin co-treated with 2,4,5,2',4',5'-hexachlorobiphenyl co-treated with Diethylhexyl Phthalate co-treated with bisphenol A] results in decreased expression of MVD mRNA (PMID 28433925)
- [Tetrachlorodibenzodioxin co-treated with 2,4,5,2',4',5'-hexachlorobiphenyl co-treated with Diethylhexyl Phthalate co-treated with bisphenol A] results in decreased expression of MVK mRNA (PMID 28433925)
- [2,4,4'-trichlorobiphenyl co-treated with 2,5,2',5'-tetrachlorobiphenyl co-treated with 2,4,5,2',5'-pentachlorobiphenyl co-treated with 2,2',3',4,4',5-hexachlorobiphenyl co-treated with 2,4,5,2',4',5'-hexachlorobiphenyl co-treated with PCB 180] results in increased expression of MXD3 mRNA (PMID 25510870)
- [2,4,4'-trichlorobiphenyl co-treated with 2,5,2',5'-tetrachlorobiphenyl co-treated with 2,4,5,2',5'-pentachlorobiphenyl co-treated with 2,2',3',4,4',5-hexachlorobiphenyl co-treated with 2,4,5,2',4',5'-hexachlorobiphenyl co-treated with PCB 180] results in increased expression of MYBL2 mRNA (PMID 25510870)
- 2,4,5,2',4',5'-hexachlorobiphenyl promotes the reaction [Tetrachlorodibenzodioxin results in increased expression of MYC mRNA] (PMID 21851831)
- Tetrachlorodibenzodioxin promotes the reaction [2,4,5,2',4',5'-hexachlorobiphenyl results in increased expression of MYC mRNA] (PMID 21851831)
- [2,4,4'-trichlorobiphenyl co-treated with 2,5,2',5'-tetrachlorobiphenyl co-treated with 2,4,5,2',5'-pentachlorobiphenyl co-treated with 2,2',3',4,4',5-hexachlorobiphenyl co-treated with 2,4,5,2',4',5'-hexachlorobiphenyl co-treated with PCB 180] results in increased expression of MYCN mRNA (PMID 25510870)
- [2,4,4'-trichlorobiphenyl co-treated with 2,5,2',5'-tetrachlorobiphenyl co-treated with 2,4,5,2',5'-pentachlorobiphenyl co-treated with 2,2',3',4,4',5-hexachlorobiphenyl co-treated with 2,4,5,2',4',5'-hexachlorobiphenyl co-treated with PCB 180] results in decreased expression of MYH13 mRNA (PMID 25510870)
- [2,4,4'-trichlorobiphenyl co-treated with 2,5,2',5'-tetrachlorobiphenyl co-treated with 2,4,5,2',5'-pentachlorobiphenyl co-treated with 2,2',3',4,4',5-hexachlorobiphenyl co-treated with 2,4,5,2',4',5'-hexachlorobiphenyl co-treated with PCB 180] results in decreased expression of MYL7 mRNA (PMID 25510870)
- [2,4,4'-trichlorobiphenyl co-treated with 2,5,2',5'-tetrachlorobiphenyl co-treated with 2,4,5,2',5'-pentachlorobiphenyl co-treated with 2,2',3',4,4',5-hexachlorobiphenyl co-treated with 2,4,5,2',4',5'-hexachlorobiphenyl co-treated with PCB 180] results in increased expression of MYLK2 mRNA (PMID 25510870)
- [2,4,4'-trichlorobiphenyl co-treated with 2,5,2',5'-tetrachlorobiphenyl co-treated with 2,4,5,2',5'-pentachlorobiphenyl co-treated with 2,2',3',4,4',5-hexachlorobiphenyl co-treated with 2,4,5,2',4',5'-hexachlorobiphenyl co-treated with PCB 180] results in increased expression of MYO19 mRNA (PMID 25510870)
- [2,4,4'-trichlorobiphenyl co-treated with 2,5,2',5'-tetrachlorobiphenyl co-treated with 2,4,5,2',5'-pentachlorobiphenyl co-treated with 2,2',3',4,4',5-hexachlorobiphenyl co-treated with 2,4,5,2',4',5'-hexachlorobiphenyl co-treated with PCB 180] results in increased expression of MYO1B mRNA (PMID 25510870)
- [2,4,4'-trichlorobiphenyl co-treated with 2,5,2',5'-tetrachlorobiphenyl co-treated with 2,4,5,2',5'-pentachlorobiphenyl co-treated with 2,2',3',4,4',5-hexachlorobiphenyl co-treated with 2,4,5,2',4',5'-hexachlorobiphenyl co-treated with PCB 180] results in decreased expression of MYO1H mRNA (PMID 25510870)
- [2,4,4'-trichlorobiphenyl co-treated with 2,5,2',5'-tetrachlorobiphenyl co-treated with 2,4,5,2',5'-pentachlorobiphenyl co-treated with 2,2',3',4,4',5-hexachlorobiphenyl co-treated with 2,4,5,2',4',5'-hexachlorobiphenyl co-treated with PCB 180] results in decreased expression of MYRFL mRNA (PMID 25510870)
- [2,4,4'-trichlorobiphenyl co-treated with 2,5,2',5'-tetrachlorobiphenyl co-treated with 2,4,5,2',5'-pentachlorobiphenyl co-treated with 2,2',3',4,4',5-hexachlorobiphenyl co-treated with 2,4,5,2',4',5'-hexachlorobiphenyl co-treated with PCB 180] results in increased expression of MYT1 mRNA (PMID 25510870)
- [2,4,4'-trichlorobiphenyl co-treated with 2,5,2',5'-tetrachlorobiphenyl co-treated with 2,4,5,2',5'-pentachlorobiphenyl co-treated with 2,2',3',4,4',5-hexachlorobiphenyl co-treated with 2,4,5,2',4',5'-hexachlorobiphenyl co-treated with PCB 180] results in decreased expression of N4BP1 mRNA (PMID 25510870)
